MNXR132992: 6-phospho-beta-glucosidase

Reaction: D-glucose 6-phosphate (MNXM1364111) + p-Nitrothiophenolate (MNXM168812) = p-Nitrophenyl beta-D-thioglucoside 6-phosphate (MNXM168776) + H2O (WATER)
Not balanced or not checked.
Compounds:
- D-glucose 6-phosphate (MNXM1364111; chebi:61548), C6H11O9P, charge -2, SMILES O=P([O-])([O-])OC[C@H]1OC(O)[C@H](O)[C@@H](O)[C@@H]1O
- p-Nitrothiophenolate (MNXM168812; sabiorkM:20872), C6H5NO2S, charge 0, SMILES O=[N+]([O-])C1=CC=C(S)C=C1
- p-Nitrophenyl beta-D-thioglucoside 6-phosphate (MNXM168776; sabiorkM:20870)
- H2O (WATER; mnx:WATER), H2O, charge 0, SMILES [H]O[H]
EC numbers: 3.2.1.86 (6-phospho-beta-glucosidase)

The same reaction in each source database:
- SABIO-RK 6848: H2O + p-Nitrophenyl beta-D-thioglucoside 6-phosphate = D-Glucose 6-phosphate + p-Nitrothiophenolate
